CFAP68 (Homo sapiens): relations recorded in Comparative Toxicogenomics Database

CFAP68 is affected by acrylamide [PMID 28959563, 32763439]; all-trans-retinoic acid [PMID 21934132, 33167477]; bis(2-ethylhexyl) phthalate [PMID 31163220]; cisplatin [PMID 27392435]; cyclosporin A [PMID 27989131]; doxorubicin [PMID 29803840]; methotrexate [PMID 24449571]; paracetamol [PMID 26690555, 29067470]; perfluorononanoic acid [PMID 32588087]; sunitinib [PMID 31533062]; testosterone [PMID 33359661]; valproic acid [PMID 29154799]; vorinostat [PMID 27188386].